CellML model, repository ModelEngineering/ExplorerSB: A mechanistic model of ACTH-stimulated cortisol secretion

Publication: PMID 6326602

This CellML model runs in both COR and OpenCell to recreate figure 4 from the original paper. All parameter values are set to the same as those in table 1, with the exception of P=0.052 and Q=0.042. There is a small step increase in ACTH concentration from 12pM to 16pM for a duration of 10 minutes with 15 minutes between the two pulses. The units have been checked and they are consistent.
ABSTRACT: Adrenal secretory rates of cortisol and arterial concentrations of adrenocorticotropin (ACTH) were measured in conscious trained dogs subjected to intravenous infusion of ACTH. To investigate the causal relation of ACTH to the secretion of cortisol, a mechanistic mathematical model based on current hypotheses of adrenocortical function was constructed and tested. It is widely believed that ACTH stimulates cortisol secretion through adenosine 3',5'-cyclic monophosphate (cAMP), which provides substrate cholesterol by activating cholesterol ester hydrolase and facilitating transport of cholesterol to the side-chain cleavage enzyme. In addition, cholesterol modulates its own synthesis by inhibiting beta-hydroxy-beta-methylglutaryl (HMG)-CoA reductase in the adrenocortical cell. These and other steps in the biosynthetic reaction sequence were described using differential equations subject to the additional constraints imposed by available measurements of intracellular quantities. The resulting model is consistent with many of the known characteristics of the canine adrenal response to ACTH. In this model, steady-state nonlinearities arise from cooperative binding of cAMP to its receptor protein and saturation of mitochondrial pregnenolone transport. The transient response is dominated by a depletable pool of intracellular free cholesterol. Other inferences based on the model are presented, and a quantifiable cellular basis for increased adrenal sensitivity to ACTH is proposed.
A mechanistic model of ACTH-stimulated cortisol secretion, D.P. Dempsher, D.S. Gann, and R.D. Phair, 1984, American Journal of Physiology, 246, R587-R596. PubMed ID: 6326602

Component cAMP
  values: cAMP = 0.95 micromolar, Ko = 0.013, Ka = 10 per micromolar, Kb = 1e+06 per micromolar, Kdsm = 10 micromolar, Vmsm = 6 flux, Vdsm = 10 flux
  d(cAMP)/dtime = Vmsm * Ko * (1 + Kb * ACTH) / (1 + Ka * ACTH + Ko * (1 + Kb * ACTH)) - Vdsm * cAMP / (Kdsm + cAMP)
  ACTH = {1.2e-05 if time >= 0 and time < 10; 1.6e-05 if time >= 10 and time < 20; 1.2e-05 if time >= 20 and time < 35; 1.6e-05 if time >= 35 and time < 45; otherwise 1.2e-05}
Component IS
  values: Crpt = 3, K = 80, Kd = 2.11 micromolar, n = 4
  IS = K * Crpt * cAMP^n / (Kd^n + cAMP^n)
Component V
  values: V = 11.3 flux, P = 0.052 micromolar per minute2, Q = 0.042 first order rate constant
  d(V)/dtime = P * IS - Q * V
Component W
  values: W = 10 flux, T = 8 micromolar2 per minute2, U = 0.0015 first order rate constant
  d(W)/dtime = T * CHOC^(-1) - U * W
Component CHOC
  values: CHOC = 532 micromolar
  d(CHOC)/dtime = V + W + Lmtr * CHOM - Kmtr * CHOC
Component CHOM
  values: CHOM = 139 micromolar
  d(CHOM)/dtime = Kmtr * CHOC + Kbac * CHON + Kcf * CHOL - (Lmtr * CHOM + Kcb * CHOM + Kfor * CHOM)
Component CHOL
  values: CHOL = 3000 micromolar
  d(CHOL)/dtime = Kcb * CHOM - Kcf * CHOL
Component Kmtr
  values: Kmtr = 0.446 first order rate constant, C = 6.25 per minute2, D = 125 first order rate constant
  d(Kmtr)/dtime = C * IS - D * Kmtr
Component Kfor
  values: Kfor = 0.37 first order rate constant, R = 3 per minute2, S = 76 first order rate constant
  d(Kfor)/dtime = R * IS - S * Kfor
Component CHON
  values: CHON = 3.03 micromolar
  d(CHON)/dtime = Kfor * CHOM - (Kbac * CHON + Vm * CHON / (Km + CHON))
Component PREG
  values: PREG = 6.56 micromolar
  d(PREG)/dtime = Vm * CHON / (Km + CHON) - Vmptr * PREG / (Kmptr + PREG)
Component PRO
  values: PRO = 0.64 micromolar, HA = 0.5
  d(PRO)/dtime = HA * Vmptr * PREG / (Kmptr + PREG) - AH * PRO
Component HYPR
  values: HYPR = 0.64 micromolar
  d(HYPR)/dtime = AH * PRO - HY * HYPR
Component CORT
  values: CORT = 5.2 micromolar, LH = 0.724 first order rate constant
  d(CORT)/dtime = HY * HYPR - LH * CORT
Component model_parameters
  values: Lmtr = 1.65 first order rate constant, Kbac = 10 first order rate constant, Kcb = 0.01 first order rate constant, Kcf = 0.00033 first order rate constant, Vm = 1890 flux, Km = 270 micromolar, Vmptr = 500 flux, Kmptr = 150 micromolar, AH = 16.4 first order rate constant, HY = 16.4 first order rate constant